CAPZA1 (Homo sapiens): relations recorded in PhosphoSitePlus

CAPZA1 has its phosphorylation controlled by CSNK2A1 [PMID 15831458, 19651622, 19691289, 20068231, 20860994, 22115753 and 11 more]; PIM1 [PMID 21712546, 23312004, 25159151, 27251275, 32771000].